Organism: Homo sapiens

Steps, following the curated links (steps without a link are placed after those that make their inputs):

1. FKBP1A binds sirolimus
AY-22989 + FKBP1A → FKBP1A:sirolimus
Location: cytosol
Sirolimus is a macrolide compound obtained from Streptomyces hygroscopicus that acts by selectively blocking the transcriptional activation of cytokines thereby inhibiting cytokine production. It is bioactive only when bound to immunophilins. Sirolimus is a potent immunosuppressant and possesses both antifungal and antineoplastic properties. Sirolimus inhibits T lymphocyte activation and proliferation that occurs in response to antigenic and cytokine (Interleukin IL-2, IL-4, and IL-15) stimulation by a mechanism that is distinct from that of other immunosuppressants. Sirolimus also inhibits antibody production. In cells, sirolimus binds to the immunophilin, peptidyl-prolyl cis-trans isomerase (FKBP1A, FKBP-12), to generate an immunosuppressive complex. The sirolimus:FKBP1A complex has no effect on calcineurin activity (Bierer et al. 1991). This complex binds to and inhibits the activation of the mammalian Target Of Rapamycin (mTOR), a key regulatory kinase. This inhibition suppresses cytokine-driven T-cell proliferation, inhibiting the progression from the G1 to the S phase of the cell cycle (Sehgal 1998, 2003).
Where:
  AY-22989 = sirolimus [Guide to Pharmacology:6031]
  FKBP1A:sirolimus = complex of AY-22989, FKBP1A
Evidence (PubMed): 12742462, 9721431, 1715244

2. Phosphorylation of 4E-BP1 by activated mTORC1
eIF4E:4E-BP + 2 ATP → 2 ADP + eIF4E:4E-BP1-P
Location: cytosol
Enzyme or catalyst: Active mTORC1 complex [lysosomal membrane], protein serine/threonine kinase activity (active unit: mTOR) (EC 2.7.11.-)
Inhibited by: FKBP1A:sirolimus | mTORC1:RHEB:GTP:AKT1S1 [lysosomal membrane]
Raptor recruits mTORC to non-phosphorylated 4E-BP1 bound to eIF4E and positively modulates phosphorylation of 4E-BP1 by mTORC. 4E-BP1 is further phosphorylated on multiple sites by other unknown kinases, also contributing to the dissociation of 4E-BP1 from eIF4E. Thus mTORC1 relieves the inhibitory effect of 4E-BP1 on eIF4E dependent translation initiation (Inoki et al. 2005, Gingras et al. 1999, 2001).
Where:
  eIF4E:4E-BP = complex of EIF4EBP1, eIF4E
  eIF4E:4E-BP1-P = complex of p-T37,T46-EIF4EBP1, eIF4E
  p-T37,T46-EIF4EBP1: with O-phospho-L-threonine at 37, O-phospho-L-threonine at 46
  Active mTORC1 complex = complex of Ragulator:Rag:GNP heterodimers:mTORC1, RHEB:GTP
  Ragulator:Rag:GNP heterodimers:mTORC1 = complex of Ragulator:RagA,B:GTP:RagC,D:GDP:SLC38A9, MLST8:MTOR:RPTOR
  Ragulator:RagA,B:GTP:RagC,D:GDP:SLC38A9 = complex of SLC38A9, Ragulator:RagA,B:GTP:RagC,D:GDP
  Ragulator:RagA,B:GTP:RagC,D:GDP = complex of RagA,B:GTP:RagC,D:GDP, Ragulator
  RagA,B:GTP:RagC,D:GDP = complex of RRAGC,RRAGD:GDP, RRAGA, RRAGB:GTP
  RRAGC,RRAGD:GDP = any of RRAGC:GDP, RRAGD:GDP
  RRAGC:GDP = complex of RRAGC, GDP
  RRAGD:GDP = complex of RRAGD, GDP
  RRAGA, RRAGB:GTP = any of RRAGA:GTP, RRAGB:GTP
  RRAGA:GTP = complex of GTP, RRAGA
  RRAGB:GTP = complex of GTP, RRAGB
  Ragulator = complex of LAMTOR4, LAMTOR2, LAMTOR3, LAMTOR1, LAMTOR5
  MLST8:MTOR:RPTOR = complex of mTOR, RPTOR, mLst8
  RHEB:GTP = complex of GTP, Rheb
  mTORC1:RHEB:GTP:AKT1S1 = complex of Active mTORC1 complex, AKT1S1
Evidence (PubMed): 15809305, 12150926, 15755954, 11297505, 10872469
Follows, from another pathway: Formation of active mTORC1 complex; Activated AKT phosphorylates AKT1S1 (PRAS40)
Leads to: step 3

3. Dissociation of phosphorylated 4EBP1 from eIF4E
eIF4E:4E-BP1-P → p-T37,T46-EIF4EBP1 + eIF4E
Location: cytosol
Phosphorylated EIF4BP1 dissociates from EIF4E.
Evidence (PubMed): 15809305

4. mTORC1 phosphorylation of RPS6KB1 (S6K)
S6K1 + ATP → ADP + p-T389/412-S6K1
Location: cytosol
Enzyme or catalyst: Active mTORC1 complex [lysosomal membrane], protein serine/threonine kinase activity (active unit: mTOR) (EC 2.7.11.-)
Inhibited by: FKBP1A:sirolimus | mTORC1 with p-S722,S792-RPTOR:Ragulator:Rag:GNP:RHEB:GTP [lysosomal membrane]
RPS6KB1 (S6K1) contains a TOS motif. mTORC1 requires an intact TOS motif to bind and phosphorylate S6K1 (Ali & Sabatini 2005). Two isoforms of RPS6KB1 are produced by alternative translation, p85 S6K1 (RPS6KB1-1) of 525 amino acids, and p70 S6K1 (RPS6KB1-2) of 502 amino acids that lacks 23 N-terminal amino acids present in p85 S6K1 (Rosner and Hengstschläger 2011). Both isoforms are phosphorylated by the mTORC1 complex, on Thr412 in p85 S6K1 and on the corresponding Thr389 in p70 S6K1 (Rosner and Hengstschläger 2011). p70 S6K1 is more abundant in cells than p85 S6K1 (Rosner and Hengstschläger 2011). Alternative translation is thought to regulate localization of S6K1 (Rosner and Hengstschläger 2011).
Where:
  S6K1 = any of RPS6KB1-1, RPS6KB1-2
  p-T389/412-S6K1 = any of p-T389-RPS6KB1-2, p-T412-RPS6KB1-1
  p-T389-RPS6KB1-2: with O-phospho-L-threonine at 389
  p-T412-RPS6KB1-1: with O-phospho-L-threonine at 412
  mTORC1 with p-S722,S792-RPTOR:Ragulator:Rag:GNP:RHEB:GTP = complex of mTORC1 with p-RPTOR:Ragulator:Rag:GNP, RHEB:GTP
  mTORC1 with p-RPTOR:Ragulator:Rag:GNP = complex of Ragulator:RagA,B:GTP:RagC,D:GDP:SLC38A9, MLST8:MTOR:p-S722,S792-RPTOR
  MLST8:MTOR:p-S722,S792-RPTOR = complex of mTOR, p-S722,S792-RPTOR, mLst8
  p-S722,S792-RPTOR: with O-phospho-L-serine at 722, O-phospho-L-serine at 792
Evidence (PubMed): 15809305, 21602892
Follows, from another pathway: Formation of active mTORC1 complex; Activated AKT phosphorylates AKT1S1 (PRAS40)
Leads to: step 6, step 5, step 7, step 8

5. Phosphorylation of Ribosomal protein S6 by activated S6K1
RPS6 + 5 ATP → 5 ADP + p-5S-RPS6
Location: cytosol
Enzyme or catalyst: p-T389/412-S6K1, protein serine/threonine kinase activity (EC 2.7.11.-)
Once phosphorylated, S6K1-P phosphorylates and activates ribosomal protein S6 (rpS6), which in turn selectively increases the translation of 5'-TOP mRNAs. These mRNAs encode exclusively for components of the translation machinery (PMID 15809305).
Where:
  p-5S-RPS6: with O-phospho-L-serine at 235, O-phospho-L-serine at 236, O-phospho-L-serine at 240, O-phospho-L-serine at 244, O-phospho-L-serine at 247
Evidence (PubMed): 15809305

6. Phosphorylation and activation of eIF4B by activated S6K1
ATP + eIF4B → ADP + eIF4B-P
Location: cytosol
Enzyme or catalyst: p-T389/412-S6K1, protein serine/threonine kinase activity (EC 2.7.11.-)
eIF4B is a physiologically relevant target of S6K1. Once phosphorylated and activated by S6K1, eIF4B specifically stimulates the ATPase and RNA helicase activities of eIF4A.
Where:
  eIF4B-P: with O-phospho-L-serine at 422
Evidence (PubMed): 15314020

7. Phosphorylation and activation of eIF4G by activated S6K1
EIF4G1 + 3 ATP → 3 ADP + p-S1108,S1148,S1192-EIF4G1
Location: cytosol
Enzyme or catalyst: p-T389/412-S6K1, protein serine/threonine kinase activity (EC 2.7.11.-)
Phosphorylated S6K1 in turn phosphorylates eIF4G, a component of the protein complex eIF4F, which is involved in the recognition of the mRNA cap, ATP-dependent unwinding of 5'-terminal secondary structure and recruitment of mRNA to the ribosome. Serine residues 1108, 1148, 1192 of the EIF4G1 isoform in Raught et al. (2000) correspond to serine residues 1147, 1185, and 1231 of the UniProt reference sequence.
Where:
  p-S1108,S1148,S1192-EIF4G1: with O-phospho-L-serine at 1147, O-phospho-L-serine at 1185, O-phospho-L-serine at 1231
Evidence (PubMed): 15314020, 10654941

8. Phosphorylation and inactivation of eEF2K by activated S6K1
eEF2K + ATP → ADP + eEF2K-P
Location: cytosol
Enzyme or catalyst: p-T389/412-S6K1, protein serine/threonine kinase activity (EC 2.7.11.-)
Phosphorylation of eEF2 kinase by S6K1-P results in decreased activity of this kinase. eEF2 kinase normally phosphorylates and deactivates eEF2, preventing its binding to the ribosome.
Where:
  eEF2K-P: with O-phospho-L-serine at 366
Evidence (PubMed): 15809305

Participating genes (23): AKT1S1, EEF2K, EIF4B, EIF4E, EIF4EBP1, EIF4G1, FKBP1A, LAMTOR1, LAMTOR2, LAMTOR3, LAMTOR4, LAMTOR5, MLST8, MTOR, RHEB, RPS6, RPS6KB1, RPTOR, RRAGA, RRAGB, RRAGC, RRAGD, SLC38A9

These steps make up the pathway: mTORC1-mediated signalling
Reactome R-HSA-166208

Parent pathway: MTOR signalling

mTORC1 integrates four major signals – growth factors, energy status, oxygen and amino acids – to regulate many processes that are involved in the promotion of cell growth. Growth factors stimulate mTORC1 through the activation of the canonical insulin and Ras signaling pathways. The energy status of the cell is signaled to mTORC1 through AMP-activated protein kinase (AMPK), a key sensor of intracellular energy status (Hardie 2007). Energy depletion (low ATP:ADP ratio) activates AMPK which phosphorylates TSC2, increasing its GAP activity towards Rheb which reduces mTORC1 activation (Inoki et al. 2003). AMPK can reduce mTORC1 activity by directly phosphorylating Raptor (Gwinn et al. 2008). Amino acids positively regulate mTORC1 (reviewed by Guertin & Sabatini 2007). In the presence of amino acids, Rag proteins bind Raptor to promote the relocalization of mTORC1 from the cytoplasm to lysosomal membranes (Puertollano 2014) where it is activated by Rheb (Saucedo et al. 2003, Stocker et al. 2003). Translocation of mTOR to the lysosome requires active Rag GTPases and a complex known as Ragulator, a pentameric protein complex that anchors the Rag GTPases to lysosomes (Sancak et al. 2008, 2010, Bar-Peled et al. 2012). Rag proteins function as heterodimers, consisting of GTP-bound RagA or RagB complexed with GDP-bound RagC or RagD. Amino acids may trigger the GTP loading of RagA/B, thereby promoting binding to raptor and assembly of an activated mTORC1 complex, though a recent study suggested that the activation of mTORC1 is not dependent on Rag GTP charging (Oshiro et al. 2014).
The activity of Rheb is regulated by a complex consisting of tuberous sclerosis complex 1 (TSC1), TSC2, and TBC1 domain family member 7 (TBC1D7) (Huang et al. 2008, Dibble et al. 2012). This complex localizes to lysosomes and functions as a GTPase-activating protein (GAP) that inhibits the activity of Rheb (Menon et al. 2014, Demetriades et al. 2014). In the presence of growth factors or insulin, TSC releases its inhibitory activity on Rheb, thus allowing the activation of mTORC1.
Evidence (PubMed): 22500797, 18411301, 18497260, 22980980, 17613433, 20381137, 18439900, 22795129, 24337580, 17712357, 12766776, 24529380, 23641065, 24529379, 14651849, 25184042